MNXR195002: alpha-D-ribose 1-methylphosphonate 5-triphosphate diphosphatase

Reaction: aldehydo-D-ribose 5-phosphate + phosphate = D-ribose 5-diphosphate + H2O
Not balanced or not checked.
Compounds:
- aldehydo-D-ribose 5-phosphate (MNXM1363911; chebi:58273), C5H9O8P, charge -2, SMILES O=C[C@H](O)[C@H](O)[C@H](O)COP(=O)([O-])[O-]
- phosphate (MNXM9; chebi:43474), HO4P, charge -2, SMILES [H]OP(=O)([O-])[O-]
- D-ribose 5-diphosphate (MNXM737050; chebi:28662), C5H14O11P2, charge 0, SMILES O=P(O)(O)OP(=O)(O)OC[C@@H](O)[C@@H](O)[C@@H](O)CO
- H2O (WATER; mnx:WATER), H2O, charge 0, SMILES [H]O[H]
EC numbers: 3.6.1.63 (alpha-D-ribose 1-methylphosphonate 5-triphosphate diphosphatase)

The same reaction in each source database:
- SABIO-RK 15580: H2O + D-Ribose 5-diphosphate = Phosphate + D-Ribose 5-phosphate
